Q6GMX0
Organism: Homo sapiens

Complexes listed under this subunit:
- Q6GMX0, Q9UL95 [PDB; PDB:2d7t]